Glycodeoxycholic Acid (part 2 of 10)
Homo sapiens, Comparative Toxicogenomics Database, MeSH D006002

- [Glycochenodeoxycholic Acid co-treated with Deoxycholic Acid co-treated with Chenodeoxycholic Acid co-treated with Glycodeoxycholic Acid co-treated with Glycocholic Acid co-treated with Cyclosporine] results in decreased expression of AKR1D1 mRNA (PMID 33819548)
- [Glycochenodeoxycholic Acid co-treated with Deoxycholic Acid co-treated with Chenodeoxycholic Acid co-treated with Glycodeoxycholic Acid co-treated with Glycocholic Acid co-treated with nefazodone] results in decreased expression of AKR1D1 mRNA (PMID 33819548)
- [Glycochenodeoxycholic Acid co-treated with Deoxycholic Acid co-treated with Chenodeoxycholic Acid co-treated with Glycodeoxycholic Acid co-treated with Glycocholic Acid co-treated with Tartrazine] results in decreased expression of AKR1D1 mRNA (PMID 33819548)
- [Glycochenodeoxycholic Acid co-treated with Deoxycholic Acid co-treated with Chenodeoxycholic Acid co-treated with Glycodeoxycholic Acid co-treated with Glycocholic Acid] results in decreased expression of AKR1D1 mRNA (PMID 33819548, 34589561)
- [Triclosan co-treated with Glycochenodeoxycholic Acid co-treated with Deoxycholic Acid co-treated with Chenodeoxycholic Acid co-treated with Glycodeoxycholic Acid co-treated with Glycocholic Acid] results in decreased expression of AKR1D1 mRNA (PMID 34589561)
- [Cyclosporine co-treated with Glycochenodeoxycholic Acid co-treated with Deoxycholic Acid co-treated with Chenodeoxycholic Acid co-treated with Glycodeoxycholic Acid co-treated with Glycocholic Acid] results in decreased expression of AKR7A2 mRNA (PMID 32152650)
- [Glycochenodeoxycholic Acid co-treated with Deoxycholic Acid co-treated with Chenodeoxycholic Acid co-treated with Glycodeoxycholic Acid co-treated with Glycocholic Acid co-treated with Tartrazine] results in decreased expression of AKR7A2 mRNA (PMID 33819548)
- [Atazanavir Sulfate co-treated with Glycochenodeoxycholic Acid co-treated with Deoxycholic Acid co-treated with Chenodeoxycholic Acid co-treated with Glycodeoxycholic Acid co-treated with Glycocholic Acid] results in decreased expression of AKR7A3 mRNA (PMID 32152650)
- [Cyclosporine co-treated with Glycochenodeoxycholic Acid co-treated with Deoxycholic Acid co-treated with Chenodeoxycholic Acid co-treated with Glycodeoxycholic Acid co-treated with Glycocholic Acid] results in decreased expression of AKR7A3 mRNA (PMID 32152650)
- [Glycochenodeoxycholic Acid co-treated with Deoxycholic Acid co-treated with Chenodeoxycholic Acid co-treated with Glycodeoxycholic Acid co-treated with Glycocholic Acid co-treated with 6-hydroxy-5-((p- sulfophenyl)azo)-2-naphthalenesulfonic acid disodium salt] results in decreased expression of AKR7A3 mRNA (PMID 33819548)
- [Glycochenodeoxycholic Acid co-treated with Deoxycholic Acid co-treated with Chenodeoxycholic Acid co-treated with Glycodeoxycholic Acid co-treated with Glycocholic Acid co-treated with Acetaminophen] results in decreased expression of AKR7A3 mRNA (PMID 33819548)
- [Glycochenodeoxycholic Acid co-treated with Deoxycholic Acid co-treated with Chenodeoxycholic Acid co-treated with Glycodeoxycholic Acid co-treated with Glycocholic Acid co-treated with Tartrazine] results in decreased expression of AKR7A3 mRNA (PMID 33819548)
- [Glycochenodeoxycholic Acid co-treated with Deoxycholic Acid co-treated with Chenodeoxycholic Acid co-treated with Glycodeoxycholic Acid co-treated with Glycocholic Acid co-treated with Triclosan] results in decreased expression of AKR7A3 mRNA (PMID 33819548)
- [nefazodone co-treated with Glycochenodeoxycholic Acid co-treated with Deoxycholic Acid co-treated with Chenodeoxycholic Acid co-treated with Glycodeoxycholic Acid co-treated with Glycocholic Acid] results in decreased expression of AKR7A3 mRNA (PMID 32152650)
- [Glycochenodeoxycholic Acid co-treated with Deoxycholic Acid co-treated with Chenodeoxycholic Acid co-treated with Glycodeoxycholic Acid co-treated with Glycocholic Acid co-treated with 6-hydroxy-5-((p- sulfophenyl)azo)-2-naphthalenesulfonic acid disodium salt] results in decreased expression of ALB mRNA (PMID 33819548)
- [Glycochenodeoxycholic Acid co-treated with Deoxycholic Acid co-treated with Chenodeoxycholic Acid co-treated with Glycodeoxycholic Acid co-treated with Glycocholic Acid co-treated with Acetaminophen] results in decreased expression of ALB mRNA (PMID 33819548)
- [Glycochenodeoxycholic Acid co-treated with Deoxycholic Acid co-treated with Chenodeoxycholic Acid co-treated with Glycodeoxycholic Acid co-treated with Glycocholic Acid co-treated with Atazanavir Sulfate] results in decreased expression of ALB mRNA (PMID 33819548)
- [Glycochenodeoxycholic Acid co-treated with Deoxycholic Acid co-treated with Chenodeoxycholic Acid co-treated with Glycodeoxycholic Acid co-treated with Glycocholic Acid co-treated with Cyclosporine] results in decreased expression of ALB mRNA (PMID 33819548)
- [Glycochenodeoxycholic Acid co-treated with Deoxycholic Acid co-treated with Chenodeoxycholic Acid co-treated with Glycodeoxycholic Acid co-treated with Glycocholic Acid co-treated with nefazodone] results in decreased expression of ALB mRNA (PMID 33819548)
- [Glycochenodeoxycholic Acid co-treated with Deoxycholic Acid co-treated with Chenodeoxycholic Acid co-treated with Glycodeoxycholic Acid co-treated with Glycocholic Acid co-treated with Tartrazine] results in decreased expression of ALB mRNA (PMID 33819548)
- [Glycochenodeoxycholic Acid co-treated with Deoxycholic Acid co-treated with Chenodeoxycholic Acid co-treated with Glycodeoxycholic Acid co-treated with Glycocholic Acid] results in decreased expression of ALB mRNA (PMID 33819548)
- [6-hydroxy-5-((p- sulfophenyl)azo)-2-naphthalenesulfonic acid disodium salt co-treated with Glycochenodeoxycholic Acid co-treated with Deoxycholic Acid co-treated with Chenodeoxycholic Acid co-treated with Glycodeoxycholic Acid co-treated with Glycocholic Acid] results in decreased expression of ALDH8A1 mRNA (PMID 34589561)
- [6-hydroxy-5-((p- sulfophenyl)azo)-2-naphthalenesulfonic acid disodium salt co-treated with Glycochenodeoxycholic Acid co-treated with Deoxycholic Acid co-treated with Chenodeoxycholic Acid co-treated with Glycodeoxycholic Acid co-treated with Glycocholic Acid] results in decreased expression of ALDOB mRNA (PMID 34589561)
- [Acetaminophen co-treated with Glycochenodeoxycholic Acid co-treated with Deoxycholic Acid co-treated with Chenodeoxycholic Acid co-treated with Glycodeoxycholic Acid co-treated with Glycocholic Acid] results in decreased expression of ALDOB mRNA (PMID 34589561)
- [Glycochenodeoxycholic Acid co-treated with Deoxycholic Acid co-treated with Chenodeoxycholic Acid co-treated with Glycodeoxycholic Acid co-treated with Glycocholic Acid] results in decreased expression of ALDOB mRNA (PMID 34589561)
- [Tartrazine co-treated with Glycochenodeoxycholic Acid co-treated with Deoxycholic Acid co-treated with Chenodeoxycholic Acid co-treated with Glycodeoxycholic Acid co-treated with Glycocholic Acid] results in decreased expression of ALDOB mRNA (PMID 34589561)
- [Triclosan co-treated with Glycochenodeoxycholic Acid co-treated with Deoxycholic Acid co-treated with Chenodeoxycholic Acid co-treated with Glycodeoxycholic Acid co-treated with Glycocholic Acid] results in decreased expression of ALDOB mRNA (PMID 34589561)
- [Glycochenodeoxycholic Acid co-treated with Deoxycholic Acid co-treated with Chenodeoxycholic Acid co-treated with Glycodeoxycholic Acid co-treated with Glycocholic Acid co-treated with 6-hydroxy-5-((p- sulfophenyl)azo)-2-naphthalenesulfonic acid disodium salt] results in decreased expression of ALPP mRNA (PMID 33819548)
- [Glycochenodeoxycholic Acid co-treated with Deoxycholic Acid co-treated with Chenodeoxycholic Acid co-treated with Glycodeoxycholic Acid co-treated with Glycocholic Acid co-treated with Acetaminophen] results in decreased expression of ALPP mRNA (PMID 33819548)
- [Glycochenodeoxycholic Acid co-treated with Deoxycholic Acid co-treated with Chenodeoxycholic Acid co-treated with Glycodeoxycholic Acid co-treated with Glycocholic Acid co-treated with Atazanavir Sulfate] results in decreased expression of ALPP mRNA (PMID 33819548)
- [Glycochenodeoxycholic Acid co-treated with Deoxycholic Acid co-treated with Chenodeoxycholic Acid co-treated with Glycodeoxycholic Acid co-treated with Glycocholic Acid co-treated with Cyclosporine] results in decreased expression of ALPP mRNA (PMID 33819548)
- [Glycochenodeoxycholic Acid co-treated with Deoxycholic Acid co-treated with Chenodeoxycholic Acid co-treated with Glycodeoxycholic Acid co-treated with Glycocholic Acid co-treated with nefazodone] results in decreased expression of ALPP mRNA (PMID 33819548)
- [Glycochenodeoxycholic Acid co-treated with Deoxycholic Acid co-treated with Chenodeoxycholic Acid co-treated with Glycodeoxycholic Acid co-treated with Glycocholic Acid] results in decreased expression of AMDHD1 mRNA (PMID 34589561)
- [Glycochenodeoxycholic Acid co-treated with Deoxycholic Acid co-treated with Chenodeoxycholic Acid co-treated with Glycodeoxycholic Acid co-treated with Glycocholic Acid co-treated with 6-hydroxy-5-((p- sulfophenyl)azo)-2-naphthalenesulfonic acid disodium salt] results in increased expression of AMPD3 mRNA (PMID 33819548)
- [Glycochenodeoxycholic Acid co-treated with Deoxycholic Acid co-treated with Chenodeoxycholic Acid co-treated with Glycodeoxycholic Acid co-treated with Glycocholic Acid co-treated with Atazanavir Sulfate] results in increased expression of AMPD3 mRNA (PMID 33819548)
- [Glycochenodeoxycholic Acid co-treated with Deoxycholic Acid co-treated with Chenodeoxycholic Acid co-treated with Glycodeoxycholic Acid co-treated with Glycocholic Acid co-treated with Cyclosporine] results in increased expression of AMPD3 mRNA (PMID 33819548)
- [Glycochenodeoxycholic Acid co-treated with Deoxycholic Acid co-treated with Chenodeoxycholic Acid co-treated with Glycodeoxycholic Acid co-treated with Glycocholic Acid co-treated with nefazodone] results in increased expression of AMPD3 mRNA (PMID 33819548)
- [Glycochenodeoxycholic Acid co-treated with Deoxycholic Acid co-treated with Chenodeoxycholic Acid co-treated with Glycodeoxycholic Acid co-treated with Glycocholic Acid co-treated with Tartrazine] results in increased expression of AMPD3 mRNA (PMID 33819548)
- [Tartrazine co-treated with Glycochenodeoxycholic Acid co-treated with Deoxycholic Acid co-treated with Chenodeoxycholic Acid co-treated with Glycodeoxycholic Acid co-treated with Glycocholic Acid] results in decreased expression of ANGPTL3 mRNA (PMID 34589561)
- [6-hydroxy-5-((p- sulfophenyl)azo)-2-naphthalenesulfonic acid disodium salt co-treated with Glycochenodeoxycholic Acid co-treated with Deoxycholic Acid co-treated with Chenodeoxycholic Acid co-treated with Glycodeoxycholic Acid co-treated with Glycocholic Acid] results in decreased expression of ANLN mRNA (PMID 34589561)
- [Glycochenodeoxycholic Acid co-treated with Deoxycholic Acid co-treated with Chenodeoxycholic Acid co-treated with Glycodeoxycholic Acid co-treated with Glycocholic Acid] results in increased expression of AOC3 mRNA (PMID 34589561)
- [Cyclosporine co-treated with Glycochenodeoxycholic Acid co-treated with Deoxycholic Acid co-treated with Chenodeoxycholic Acid co-treated with Glycodeoxycholic Acid co-treated with Glycocholic Acid] results in decreased expression of AOX1 mRNA (PMID 32152650)
- [nefazodone co-treated with Glycochenodeoxycholic Acid co-treated with Deoxycholic Acid co-treated with Chenodeoxycholic Acid co-treated with Glycodeoxycholic Acid co-treated with Glycocholic Acid] results in decreased expression of AOX1 mRNA (PMID 32152650)
- [Glycochenodeoxycholic Acid co-treated with Deoxycholic Acid co-treated with Chenodeoxycholic Acid co-treated with Glycodeoxycholic Acid co-treated with Glycocholic Acid co-treated with Acetaminophen] results in decreased expression of APOA1 mRNA (PMID 33819548)
- [Glycochenodeoxycholic Acid co-treated with Deoxycholic Acid co-treated with Chenodeoxycholic Acid co-treated with Glycodeoxycholic Acid co-treated with Glycocholic Acid co-treated with Atazanavir Sulfate] results in decreased expression of APOA1 mRNA (PMID 33819548)
- [Glycochenodeoxycholic Acid co-treated with Deoxycholic Acid co-treated with Chenodeoxycholic Acid co-treated with Glycodeoxycholic Acid co-treated with Glycocholic Acid co-treated with Cyclosporine] results in decreased expression of APOA1 mRNA (PMID 33819548)
- [Glycochenodeoxycholic Acid co-treated with Deoxycholic Acid co-treated with Chenodeoxycholic Acid co-treated with Glycodeoxycholic Acid co-treated with Glycocholic Acid co-treated with nefazodone] results in decreased expression of APOA1 mRNA (PMID 33819548)
- [Glycochenodeoxycholic Acid co-treated with Deoxycholic Acid co-treated with Chenodeoxycholic Acid co-treated with Glycodeoxycholic Acid co-treated with Glycocholic Acid co-treated with Tartrazine] results in decreased expression of APOA1 mRNA (PMID 33819548)
- [Glycochenodeoxycholic Acid co-treated with Deoxycholic Acid co-treated with Chenodeoxycholic Acid co-treated with Glycodeoxycholic Acid co-treated with Glycocholic Acid] results in decreased expression of APOA1 mRNA (PMID 33819548)
- [6-hydroxy-5-((p- sulfophenyl)azo)-2-naphthalenesulfonic acid disodium salt co-treated with Glycochenodeoxycholic Acid co-treated with Deoxycholic Acid co-treated with Chenodeoxycholic Acid co-treated with Glycodeoxycholic Acid co-treated with Glycocholic Acid] results in increased expression of AQP4 mRNA (PMID 34589561)
- [Acetaminophen co-treated with Glycochenodeoxycholic Acid co-treated with Deoxycholic Acid co-treated with Chenodeoxycholic Acid co-treated with Glycodeoxycholic Acid co-treated with Glycocholic Acid] results in decreased expression of ARG1 mRNA (PMID 34589561)
- [Tartrazine co-treated with Glycochenodeoxycholic Acid co-treated with Deoxycholic Acid co-treated with Chenodeoxycholic Acid co-treated with Glycodeoxycholic Acid co-treated with Glycocholic Acid] results in decreased expression of ARG1 mRNA (PMID 34589561)
- [Acetaminophen co-treated with Glycochenodeoxycholic Acid co-treated with Deoxycholic Acid co-treated with Chenodeoxycholic Acid co-treated with Glycodeoxycholic Acid co-treated with Glycocholic Acid] results in increased expression of ARG2 mRNA (PMID 34589561)
- [Tartrazine co-treated with Glycochenodeoxycholic Acid co-treated with Deoxycholic Acid co-treated with Chenodeoxycholic Acid co-treated with Glycodeoxycholic Acid co-treated with Glycocholic Acid] results in increased expression of ARG2 mRNA (PMID 34589561)
- [Acetaminophen co-treated with Glycochenodeoxycholic Acid co-treated with Deoxycholic Acid co-treated with Chenodeoxycholic Acid co-treated with Glycodeoxycholic Acid co-treated with Glycocholic Acid] results in increased expression of ARL4C mRNA (PMID 34589561)
- [Glycochenodeoxycholic Acid co-treated with Deoxycholic Acid co-treated with Chenodeoxycholic Acid co-treated with Glycodeoxycholic Acid co-treated with Glycocholic Acid] results in decreased expression of ASCL1 mRNA (PMID 34589561)
- [Triclosan co-treated with Glycochenodeoxycholic Acid co-treated with Deoxycholic Acid co-treated with Chenodeoxycholic Acid co-treated with Glycodeoxycholic Acid co-treated with Glycocholic Acid] results in decreased expression of ASCL1 mRNA (PMID 34589561)
- [Acetaminophen co-treated with Glycochenodeoxycholic Acid co-treated with Deoxycholic Acid co-treated with Chenodeoxycholic Acid co-treated with Glycodeoxycholic Acid co-treated with Glycocholic Acid] results in increased expression of ASNS mRNA (PMID 34589561)
- [Acetaminophen co-treated with Glycochenodeoxycholic Acid co-treated with Deoxycholic Acid co-treated with Chenodeoxycholic Acid co-treated with Glycodeoxycholic Acid co-treated with Glycocholic Acid] results in increased expression of ATF3 mRNA (PMID 34589561)
- [Atazanavir Sulfate co-treated with Glycochenodeoxycholic Acid co-treated with Deoxycholic Acid co-treated with Chenodeoxycholic Acid co-treated with Glycodeoxycholic Acid co-treated with Glycocholic Acid] results in increased expression of ATF4 mRNA (PMID 32152650)
- [Cyclosporine co-treated with Glycochenodeoxycholic Acid co-treated with Deoxycholic Acid co-treated with Chenodeoxycholic Acid co-treated with Glycodeoxycholic Acid co-treated with Glycocholic Acid] results in increased expression of ATF4 mRNA (PMID 32152650)
- [Glycochenodeoxycholic Acid co-treated with Deoxycholic Acid co-treated with Chenodeoxycholic Acid co-treated with Glycodeoxycholic Acid co-treated with Glycocholic Acid] results in decreased expression of ATF4 mRNA (PMID 32152650)
- [nefazodone co-treated with Glycochenodeoxycholic Acid co-treated with Deoxycholic Acid co-treated with Chenodeoxycholic Acid co-treated with Glycodeoxycholic Acid co-treated with Glycocholic Acid] results in increased expression of ATF4 mRNA (PMID 32152650)
- [Atazanavir Sulfate co-treated with Glycochenodeoxycholic Acid co-treated with Deoxycholic Acid co-treated with Chenodeoxycholic Acid co-treated with Glycodeoxycholic Acid co-treated with Glycocholic Acid] results in increased expression of ATF6 mRNA (PMID 32152650)
- [Cyclosporine co-treated with Glycochenodeoxycholic Acid co-treated with Deoxycholic Acid co-treated with Chenodeoxycholic Acid co-treated with Glycodeoxycholic Acid co-treated with Glycocholic Acid] results in increased expression of ATF6 mRNA (PMID 32152650)
- [nefazodone co-treated with Glycochenodeoxycholic Acid co-treated with Deoxycholic Acid co-treated with Chenodeoxycholic Acid co-treated with Glycodeoxycholic Acid co-treated with Glycocholic Acid] results in increased expression of ATF6 mRNA (PMID 32152650)
- [Atazanavir Sulfate co-treated with Glycochenodeoxycholic Acid co-treated with Deoxycholic Acid co-treated with Chenodeoxycholic Acid co-treated with Glycodeoxycholic Acid co-treated with Glycocholic Acid] results in increased expression of ATG7 mRNA (PMID 32152650)
- [Cyclosporine co-treated with Glycochenodeoxycholic Acid co-treated with Deoxycholic Acid co-treated with Chenodeoxycholic Acid co-treated with Glycodeoxycholic Acid co-treated with Glycocholic Acid] results in increased expression of ATG7 mRNA (PMID 32152650)
- [nefazodone co-treated with Glycochenodeoxycholic Acid co-treated with Deoxycholic Acid co-treated with Chenodeoxycholic Acid co-treated with Glycodeoxycholic Acid co-treated with Glycocholic Acid] results in increased expression of ATG7 mRNA (PMID 32152650)
- [Acetaminophen co-treated with Glycochenodeoxycholic Acid co-treated with Deoxycholic Acid co-treated with Chenodeoxycholic Acid co-treated with Glycodeoxycholic Acid co-treated with Glycocholic Acid] results in increased expression of ATP8A1 mRNA (PMID 34589561)
- [Glycochenodeoxycholic Acid co-treated with Deoxycholic Acid co-treated with Chenodeoxycholic Acid co-treated with Glycodeoxycholic Acid co-treated with Glycocholic Acid co-treated with Acetaminophen] results in decreased expression of ATP8B1 mRNA (PMID 33819548)
- [Glycochenodeoxycholic Acid co-treated with Deoxycholic Acid co-treated with Chenodeoxycholic Acid co-treated with Glycodeoxycholic Acid co-treated with Glycocholic Acid co-treated with Atazanavir Sulfate] results in decreased expression of ATP8B1 mRNA (PMID 33819548)
- [Glycochenodeoxycholic Acid co-treated with Deoxycholic Acid co-treated with Chenodeoxycholic Acid co-treated with Glycodeoxycholic Acid co-treated with Glycocholic Acid co-treated with Cyclosporine] results in decreased expression of ATP8B1 mRNA (PMID 33819548)
- [Glycochenodeoxycholic Acid co-treated with Deoxycholic Acid co-treated with Chenodeoxycholic Acid co-treated with Glycodeoxycholic Acid co-treated with Glycocholic Acid co-treated with Tartrazine] results in decreased expression of ATP8B1 mRNA (PMID 33819548)
- [6-hydroxy-5-((p- sulfophenyl)azo)-2-naphthalenesulfonic acid disodium salt co-treated with Glycochenodeoxycholic Acid co-treated with Deoxycholic Acid co-treated with Chenodeoxycholic Acid co-treated with Glycodeoxycholic Acid co-treated with Glycocholic Acid] results in increased expression of ATP8B5P mRNA (PMID 34589561)
- [Tartrazine co-treated with Glycochenodeoxycholic Acid co-treated with Deoxycholic Acid co-treated with Chenodeoxycholic Acid co-treated with Glycodeoxycholic Acid co-treated with Glycocholic Acid] results in increased expression of ATP8B5P mRNA (PMID 34589561)
- [Glycochenodeoxycholic Acid co-treated with Deoxycholic Acid co-treated with Chenodeoxycholic Acid co-treated with Glycodeoxycholic Acid co-treated with Glycocholic Acid co-treated with Acetaminophen] results in decreased expression of BAAT mRNA (PMID 33819548)
- [Glycochenodeoxycholic Acid co-treated with Deoxycholic Acid co-treated with Chenodeoxycholic Acid co-treated with Glycodeoxycholic Acid co-treated with Glycocholic Acid co-treated with Atazanavir Sulfate] results in decreased expression of BAAT mRNA (PMID 33819548)
- [Glycochenodeoxycholic Acid co-treated with Deoxycholic Acid co-treated with Chenodeoxycholic Acid co-treated with Glycodeoxycholic Acid co-treated with Glycocholic Acid co-treated with Cyclosporine] results in decreased expression of BAAT mRNA (PMID 33819548)
- [Glycochenodeoxycholic Acid co-treated with Deoxycholic Acid co-treated with Chenodeoxycholic Acid co-treated with Glycodeoxycholic Acid co-treated with Glycocholic Acid co-treated with nefazodone] results in decreased expression of BAAT mRNA (PMID 33819548)
- [Glycochenodeoxycholic Acid co-treated with Deoxycholic Acid co-treated with Chenodeoxycholic Acid co-treated with Glycodeoxycholic Acid co-treated with Glycocholic Acid co-treated with Tartrazine] results in decreased expression of BAAT mRNA (PMID 33819548)
- [Glycochenodeoxycholic Acid co-treated with Deoxycholic Acid co-treated with Chenodeoxycholic Acid co-treated with Glycodeoxycholic Acid co-treated with Glycocholic Acid co-treated with Tartrazine] results in increased expression of BACH1 mRNA (PMID 33819548)
- [Glycochenodeoxycholic Acid co-treated with Deoxycholic Acid co-treated with Chenodeoxycholic Acid co-treated with Glycodeoxycholic Acid co-treated with Glycocholic Acid co-treated with 6-hydroxy-5-((p- sulfophenyl)azo)-2-naphthalenesulfonic acid disodium salt] results in increased expression of BCL2L1 mRNA (PMID 33819548)
- [Glycochenodeoxycholic Acid co-treated with Deoxycholic Acid co-treated with Chenodeoxycholic Acid co-treated with Glycodeoxycholic Acid co-treated with Glycocholic Acid co-treated with Atazanavir Sulfate] results in increased expression of BCL2L1 mRNA (PMID 33819548)
- [Glycochenodeoxycholic Acid co-treated with Deoxycholic Acid co-treated with Chenodeoxycholic Acid co-treated with Glycodeoxycholic Acid co-treated with Glycocholic Acid co-treated with Cyclosporine] results in increased expression of BCL2L1 mRNA (PMID 33819548)
- [Glycochenodeoxycholic Acid co-treated with Deoxycholic Acid co-treated with Chenodeoxycholic Acid co-treated with Glycodeoxycholic Acid co-treated with Glycocholic Acid co-treated with nefazodone] results in increased expression of BCL2L1 mRNA (PMID 33819548)
- [Glycochenodeoxycholic Acid co-treated with Deoxycholic Acid co-treated with Chenodeoxycholic Acid co-treated with Glycodeoxycholic Acid co-treated with Glycocholic Acid co-treated with Tartrazine] results in increased expression of BCL2L1 mRNA (PMID 33819548)
- [Glycochenodeoxycholic Acid co-treated with Deoxycholic Acid co-treated with Chenodeoxycholic Acid co-treated with Glycodeoxycholic Acid co-treated with Glycocholic Acid] results in increased expression of BCL2L1 mRNA (PMID 33819548)
- [6-hydroxy-5-((p- sulfophenyl)azo)-2-naphthalenesulfonic acid disodium salt co-treated with Glycochenodeoxycholic Acid co-treated with Deoxycholic Acid co-treated with Chenodeoxycholic Acid co-treated with Glycodeoxycholic Acid co-treated with Glycocholic Acid] results in increased expression of BTBD11 mRNA (PMID 34589561)
- [Glycochenodeoxycholic Acid co-treated with Deoxycholic Acid co-treated with Chenodeoxycholic Acid co-treated with Glycodeoxycholic Acid co-treated with Glycocholic Acid] results in increased expression of BTBD11 mRNA (PMID 34589561)
- [6-hydroxy-5-((p- sulfophenyl)azo)-2-naphthalenesulfonic acid disodium salt co-treated with Glycochenodeoxycholic Acid co-treated with Deoxycholic Acid co-treated with Chenodeoxycholic Acid co-treated with Glycodeoxycholic Acid co-treated with Glycocholic Acid] results in decreased expression of C1QTNF7 mRNA (PMID 34589561)
- [Glycochenodeoxycholic Acid co-treated with Deoxycholic Acid co-treated with Chenodeoxycholic Acid co-treated with Glycodeoxycholic Acid co-treated with Glycocholic Acid] results in decreased expression of C4BPA mRNA (PMID 34589561)
- [Triclosan co-treated with Glycochenodeoxycholic Acid co-treated with Deoxycholic Acid co-treated with Chenodeoxycholic Acid co-treated with Glycodeoxycholic Acid co-treated with Glycocholic Acid] results in decreased expression of C4BPA mRNA (PMID 34589561)
- [6-hydroxy-5-((p- sulfophenyl)azo)-2-naphthalenesulfonic acid disodium salt co-treated with Glycochenodeoxycholic Acid co-treated with Deoxycholic Acid co-treated with Chenodeoxycholic Acid co-treated with Glycodeoxycholic Acid co-treated with Glycocholic Acid] results in decreased expression of C9 mRNA (PMID 34589561)
- [Glycochenodeoxycholic Acid co-treated with Deoxycholic Acid co-treated with Chenodeoxycholic Acid co-treated with Glycodeoxycholic Acid co-treated with Glycocholic Acid] results in decreased expression of C9 mRNA (PMID 34589561)
- [Triclosan co-treated with Glycochenodeoxycholic Acid co-treated with Deoxycholic Acid co-treated with Chenodeoxycholic Acid co-treated with Glycodeoxycholic Acid co-treated with Glycocholic Acid] results in decreased expression of C9 mRNA (PMID 34589561)
- [Glycochenodeoxycholic Acid co-treated with Deoxycholic Acid co-treated with Chenodeoxycholic Acid co-treated with Glycodeoxycholic Acid co-treated with Glycocholic Acid co-treated with 6-hydroxy-5-((p- sulfophenyl)azo)-2-naphthalenesulfonic acid disodium salt] results in decreased expression of CACNA2D1 mRNA (PMID 33819548)
- [Glycochenodeoxycholic Acid co-treated with Deoxycholic Acid co-treated with Chenodeoxycholic Acid co-treated with Glycodeoxycholic Acid co-treated with Glycocholic Acid co-treated with Acetaminophen] results in decreased expression of CACNA2D1 mRNA (PMID 33819548)
- [Glycochenodeoxycholic Acid co-treated with Deoxycholic Acid co-treated with Chenodeoxycholic Acid co-treated with Glycodeoxycholic Acid co-treated with Glycocholic Acid co-treated with Cyclosporine] results in decreased expression of CACNA2D1 mRNA (PMID 33819548)
- [Glycochenodeoxycholic Acid co-treated with Deoxycholic Acid co-treated with Chenodeoxycholic Acid co-treated with Glycodeoxycholic Acid co-treated with Glycocholic Acid co-treated with nefazodone] results in decreased expression of CACNA2D1 mRNA (PMID 33819548)
- [Tartrazine co-treated with Glycochenodeoxycholic Acid co-treated with Deoxycholic Acid co-treated with Chenodeoxycholic Acid co-treated with Glycodeoxycholic Acid co-treated with Glycocholic Acid] results in increased expression of CALB1 mRNA (PMID 34589561)
- [Atazanavir Sulfate co-treated with Glycochenodeoxycholic Acid co-treated with Deoxycholic Acid co-treated with Chenodeoxycholic Acid co-treated with Glycodeoxycholic Acid co-treated with Glycocholic Acid] results in decreased expression of CAT mRNA (PMID 32152650)
- [Cyclosporine co-treated with Glycochenodeoxycholic Acid co-treated with Deoxycholic Acid co-treated with Chenodeoxycholic Acid co-treated with Glycodeoxycholic Acid co-treated with Glycocholic Acid] results in decreased expression of CAT mRNA (PMID 32152650)
- [Glycochenodeoxycholic Acid co-treated with Deoxycholic Acid co-treated with Chenodeoxycholic Acid co-treated with Glycodeoxycholic Acid co-treated with Glycocholic Acid co-treated with 6-hydroxy-5-((p- sulfophenyl)azo)-2-naphthalenesulfonic acid disodium salt] results in decreased expression of CAT mRNA (PMID 33819548)
- [Glycochenodeoxycholic Acid co-treated with Deoxycholic Acid co-treated with Chenodeoxycholic Acid co-treated with Glycodeoxycholic Acid co-treated with Glycocholic Acid co-treated with Acetaminophen] results in decreased expression of CAT mRNA (PMID 33819548)
- [Glycochenodeoxycholic Acid co-treated with Deoxycholic Acid co-treated with Chenodeoxycholic Acid co-treated with Glycodeoxycholic Acid co-treated with Glycocholic Acid co-treated with Tartrazine] results in decreased expression of CAT mRNA (PMID 33819548)
- [Glycochenodeoxycholic Acid co-treated with Deoxycholic Acid co-treated with Chenodeoxycholic Acid co-treated with Glycodeoxycholic Acid co-treated with Glycocholic Acid co-treated with Triclosan] results in decreased expression of CAT mRNA (PMID 33819548)
- [nefazodone co-treated with Glycochenodeoxycholic Acid co-treated with Deoxycholic Acid co-treated with Chenodeoxycholic Acid co-treated with Glycodeoxycholic Acid co-treated with Glycocholic Acid] results in decreased expression of CAT mRNA (PMID 32152650)
- [Cyclosporine co-treated with Glycochenodeoxycholic Acid co-treated with Deoxycholic Acid co-treated with Chenodeoxycholic Acid co-treated with Glycodeoxycholic Acid co-treated with Glycocholic Acid] results in decreased expression of CBR1 mRNA (PMID 32152650)
- [nefazodone co-treated with Glycochenodeoxycholic Acid co-treated with Deoxycholic Acid co-treated with Chenodeoxycholic Acid co-treated with Glycodeoxycholic Acid co-treated with Glycocholic Acid] results in decreased expression of CBR1 mRNA (PMID 32152650)
- [Acetaminophen co-treated with Glycochenodeoxycholic Acid co-treated with Deoxycholic Acid co-treated with Chenodeoxycholic Acid co-treated with Glycodeoxycholic Acid co-treated with Glycocholic Acid] results in increased expression of CCDC85B mRNA (PMID 34589561)
